Candidate Homo sapiens genes, from OCR of the figure and alias matching: TLR4, MAL, MYD88, TLR8, TLR7, TLR3, TLR9

Caption: Downstream signaling pathway of TLRs. TLRs are type I integral membrane glycoproteins characterized by the extracellular (or the extraendosomal) domains and a cytoplasmic signaling domain. TLRs share a common structural framework in their extracellular ligand-binding domains. These domains, formed by varying numbers of leucine-rich-repeat motifs, all adopt horseshoe-shaped structures. After ligand binding, two extracellular domains form an “m”-shaped dimer sandwiching the ligand molecule, bringing the transmembrane and cytoplasmic domains into close proximity and triggering a downstream signaling cascade. After ligand-induced dimerization, the cytoplasmic signaling domain associates with adaptor molecules to transmit signaling. Six adaptor proteins have been identified: MyD88, MAL, TRIF and TRAM are recruited to TLR cytoplasmic domains to initiate signaling, whereas SARM and BCAP inhibit TLR responses. All TLRs, except for TLR3, associate with MyD88 and MAL proteins. Otherwise, TLR3 and TLR4 use a TRIF-dependent pathway. Both the MyD88-dependent and TRIF-dependent pathways lead to the activation of downstream molecules: NF-κB, AP-1, and members of the IRF family. These pathways are responsible for the TLR-mediated expression of inflammatory genes, type I, type II and type III IFN genes and interferon stimulated genes (ISGs). MyD-88, myeloid differentiation primary-response gene 88; MAL, MyD88-adaptor-like protein; TRIF, TIR-domain-containing adaptor protein inducing interferon-β (IFNβ); TRAM, TRIF-related adaptor molecule; SARM, sterile α- and armadillo-motif-containing protein; BCAP, B-cell adaptor for PI3K; NF-κB, nuclear factor-κB; AP-1, activating protein-1; and IRF, IFN-regulatory factor. Created with BioRender.com.All nine members of the IRF family have a conserved amino-terminal DNA-binding domain (DBD) [30,31,32,33,34,35] that recognizes the consensus DNA sequence element ISRE [36] in the gene promoters of IFNs and interferon-stimulated gene (ISG) genes [37]. These cytokines, in turn, activate antimicrobial and proinflammatory activities, as well as the maturation of antigen-specific adaptive immune responses. IRF3, IRF5 and IRF7 are primarily responsible for the activation of type I IFN genes downstream of TLR activation, although IRF1 and IRF8 can also contribute [37]. IRF1, IRF3, IRF5 and IRF8 also induce the expression of proinflammatory cytokines such as IL-6, TNF-α, CCL5/RANTES, CXCL10 or CCL2, and other genes in response to TLR activation [38].
Paper: TLRs: Innate Immune Sentries against SARS-CoV-2 Infection. Stefania Mantovani, et al. Int J Mol Sci. 2023 May;24(9). PMC10178469, F2
Pathway figure: Downstream signaling pathway of TLRs
